Schematic representation of the association between F− and pH regulation during amelogenesis
How pH is regulated during amelogenesis in dental fluorosis. Mei Ji, et al. Exp Ther Med. 2018 Nov;16(5):3759-3765. PMC6201052, F1

Schematic representation of the association between F− and pH regulation during amelogenesis. F− accelerates crystal formation and produces a large number of protons, which may lower the pH of the microenvironment. The decrease in pH upregulates the expression of ion transporters in ameloblasts in two ways: Directly and indirectly, via a currently unknown signaling pathway. These two processes lead to the excessive release of HCO3−, which may neutralize the pH to form a microenvironment favoring crystal nucleation. However, when the decrease in pH levels is severe, more F− diffuses into cytoplasm of amelobalsts along the concentration gradient formed by the release of protons, overwhelming the buffering capacity of ameloblasts. The retention of F− induces a series of pathological changes, including the dysregulation of ion transportation. The decrease in pH levels cannot be neutralized, which causes the abnormality of crystal formation, leading to dental fluorosis.
